Organism: Homo sapiens

Steps:

Step 1: Defective GLB1 does not hydrolyse linker chain(2)
Failed reaction: it does not take place, and no products form. Normal inputs: 2 H2O + linker chain(2)
Takes place in: lysosomal lumen
Defective catalyst: GLB1 mutants, lacking its normal beta-galactosidase activity (EC 3.2.1.23)
Defects in beta-galactosidase (GLB1, MIM:611458) result in galactose moieties not being hydrolysed from keratan sulfate (KS) or the GAG linker chain, a tetrasccharide sequence required for some GAG biosyntheses to take place. Mucopolysaccharidosis IV B (MPSIVB, Morquio's syndrome B; MIM:253010) is the result of GLB1 deficiency.
GLB1 mutations causing severe phenotypes are R482C (Ishii et al. 1995), W509C (Oshima et al. 1991), Y83C (Santamaria et al. 2006) and W273L Paschke et al. 2001. Mild phenotypes where a partial loss of enzyme activity occurs can involve the mutants G438E, N484K, T500A (Bagshaw et al. 2002) and Y83H (Ishii et al. 1995). These mild phenotype mutants are not detailed here.
Where:
  linker chain(2) = (2S,3R,4S,5R,6R)-2-((2R,3S,4S,5R,6S)-3,5-Dihydroxy-2-(hydroxymethyl)-6-((3R,4R,5R,6R)-4,5,6-trihydroxyoxan-3-yl)oxyoxan-4-yl)oxy-6-(hydroxymethyl)oxane-3,4,5-triol
  GLB1 mutants = any of GLB1 R482C, GLB1 W273L, GLB1 W509C, GLB1 Y83C
PMID: 11511921, 16941474, 1928092, 7586649

Members (1): GLB1

These steps make up the pathway: MPS IV - Morquio syndrome B (CS/DS degradation)
Reactome R-HSA-9953111

Part of: Mucopolysaccharidoses

Defects in beta-galactosidase (GLB1; MIM:611458) can result in GM1 gangliosidosis (GM1; MIM:230500) (Nishimoto et al. 1991) (not described here), with several phenotypes indicating mental deterioration, as well as in mucopolysaccharidosis IVB, a characteristic mucopolysaccharidosis with no neurological symptoms (Callahan 1999).
Mucopolysaccharidosis IVB (MPS IVB, Morquio's syndrome B; MIM:253010) is a rare, autosomal recessive mucopolysaccharide storage disease characterized by intracellular accumulation of keratan sulfate (KS), skeletal dysplasia and corneal clouding. There is no central nervous system involvement, intelligence is normal and there is increased KS excretion in urine (Suzuki et al. "Beta-galactosidase deficiency (beta-galactosidosis): GM1 gangliosidosis and Morquio B disease", p3775-3809 in Stryer et al. 2001). MPSIVB is caused by a defect in betagalactosidase (GLB1), which normally cleaves terminal galactosyl residues from glycosaminoglycans, gangliosides and glycoproteins. The GLB1 gene spans 62.5 kb and contains 16 exons (Oshima et al.1988, Santamaria et al. 2007) and maps to chromosome 3p21.33 (Takano & Yamanouchi 1993).
PMID: 3143362, 7693577, 17309651, 10571006, 1909089